Caption: Flavone biosynthetic pathway. 4CL, 4-coumaroyl:CoA ligase; CHI, chalcone isomerase.
Paper: Investigation of Two Distinct Flavone Synthases for Plant-Specific Flavone Biosynthesis in Saccharomyces cerevisiae. Effendi Leonard, et al. Appl Environ Microbiol. 2005 Dec;71(12):8241-8248. PMC1317445, FIG. 1
Pathway figure: Flavone biosynthetic pathway
